Pathway figure: Genetic Variation in TNF and the NFKB Canonical Pathway and Risk of Non-Hodgkin Lymphoma
Paper: Genetic Variation in TNF and the NF-κB Canonical Pathway and Risk of Non-Hodgkin Lymphoma. James R Cerhan, et al. Cancer Epidemiol Biomarkers Prev. ;17(11):3161-3169. PMC2735864, F1
Possible Homo sapiens genes, matched automatically to the figure's text: TRADD, TRAF2, TRAF5, RIPK1

Caption: Binding of TNF-α (TNFSF1A) to TNF-R1 (TNFRSF1) at the cell surface results in receptor oligomerization and recruitment of signaling intermediates TRADD, TRAF2, TRAF5, and RIPK1, leading to the activation of the IκB kinase (IKK) complex. IKK is composed of two catalytic kinase subunits (IKKα and IKKβ) and one regulatory scaffold subunit (IKKγ or NEMO); IKKβ is the main kinase of the canonical pathway. IKK phosphorylates and promotes degradation of IκB, resulting in the release of NF-κB dimers, which can then translocate to the cell nucleus and bind to specific sequences in the promoter or enhancer regions of a large number of target inflammatory and other genes related to cellular growth, differentiation and apoptosis. Key canonical pathway NF-κB dimers include NF-κB1 (p50), RelA (p65), and c-Rel.
